Regulator: GRPR
Type: protein
Organism: Homo sapiens
Identifier: P30550
Protein name: Gastrin-releasing peptide receptor

Targets:
- GRPR up-regulates the activity of GNA13 by binding. PMID 37742189
- GRPR up-regulates the activity of GNA14 by binding. PMID 31160049
- GRPR up-regulates the activity of GNAI1 by binding. PMID 31160049
- GRPR up-regulates the activity of GNAI3 by binding. PMID 31160049
- GRPR up-regulates the activity of GNAL by binding. PMID 31160049
- GRPR up-regulates the activity of GNAO1 by binding. PMID 37742189, PMID 31160049
- GRPR up-regulates the activity of GNAQ by binding. PMID 31160049, PMID 37742189
- GRPR up-regulates GNAQ by binding. PMID 17251915
- GRPR up-regulates the activity of GNAS by binding. PMID 31160049
- GRPR up-regulates the activity of GNAZ by binding. PMID 31160049
- GRPR up-regulates PLA2G1B by binding. PMID 17251915